Type: protein
Organism: Homo sapiens

Curated causal relations that act on it:
CSNK2A1 (Casein kinase II subunit alpha) down-regulates the activity of [this protein] by phosphorylation at Ser497 (TEEMPNDsVLENKSL).
  Evidence (PMID 29733298; Homo sapiens): Here, we show that somatic [this protein] (sNASP) binds to TRAF6 to prevent TRAF6 autoubiquitination in unstimulated macrophages. Following LPS stimulation, a complex consisting of sNASP, TRAF6, IRAK4, and casein kinase 2 (CK2) is formed. CK2 phosphorylates sNASP at serine 158, allowing sNASP to dissociate from TRAF6. Free TRAF6 is then autoubiquitinated, followed by activation of downstream signaling pathways.

Regulated entity: NASP
Identifier: P49321
Protein name: Nuclear autoantigenic sperm protein